Biosynthesis of aerobactin in Pantoea ananatis

Organism: Pantoea ananatis (NCBI taxon 553)
Biosynthetic class: other
Locus: MH015021.1, positions 1-14029
Annotation: completeness unknown, quality questionable.

Compounds
- aerobactin: C22H36N4O13, 564.2279 Da; SMILES CC(=O)N(CCCC[C@@H](C(=O)O)NC(=O)CC(CC(=O)N[C@@H](CCCCN(C(=O)C)O)C(=O)O)(C(=O)O)O)O; bioactivity: siderophore

Genes, in cluster order
- mdtG (AWD37847.1): multidrug resistance protein MdtG
- iucA (AWD37848.1): aerobactin biosynthesis protein IucA. predicted role: biosynthetic; domains IucA_IucC
- iucB (AWD37849.1): aerobactin biosynthesis protein IucB. predicted role: biosynthetic, additional
- iucC (AWD37850.1): aerobactin biosynthesis protein IucC. predicted role: biosynthetic; domains IucA_IucC
- iucD (AWD37851.1): aerobactin biosynthesis protein IucD. predicted role: biosynthetic, additional
- iutA (AWD37852.1): aerobactin siderophore receptor IutA. predicted role: transport

References: PMID 30027301